# Currarino triad
Organism: Homo sapiens
Source: DisGeNet, disease

Members (11):
1. FUZ, GDF11, GDF6, HPGD, MNX1, PAM16, PCSK5, SHH, VANGL1, VANGL2, ZIC3